methylmercuric chloride (part 2 of 5)
Homo sapiens, Comparative Toxicogenomics Database, MeSH C004925

- RPRM, RPS10, RPS11, RPS15, RPS27, RRM2B, RSRC2, RSRP1, RTN4, RYBP, RYR2, S100A11, S100A11P1, S100A6, S100P, S1PR3, SAMD8, SAMHD1, SARNP, SARS1, SAT1, SAV1, SCG3, SCGB3A2, SDC2, SEC61A1, SEC61A2, SECISBP2, SEH1L, SEL1L3, SELENOI, SENP5, SEPTIN2, SERP1, SERPINB4, SERPINB9, SERPINE1, SERTAD1, SETD5, SETD7, SETDB2, SF3B3, SFN, SFT2D1, SGK1, SH2B3, SH2D3C, SH3BP4, SHB, SHC3, SHISA9, SIK1, SIK3, SIN3A, SIPA1L2, SIX1, SLC10A4, SLC16A14, SLC16A6, SLC17A5, SLC1A1, SLC1A5, SLC23A3, SLC25A25, SLC25A33, SLC25A51, SLC2A12, SLC31A1, SLC35G2, SLC38A2, SLC38A6, SLC39A14, SLC3A2, SLC43A1, SLC43A3, SLC4A7, SLC6A15, SLC9D1, SLCO5A1, SLFN11, SLFN12, SLIT2, SLITRK1, SMARCA2, SMG1P5, SMIM10L1, SMIM43, SMKR1, SNAP23, SNAP25, SNAPC1, SNHG12, SNHG14, SNHG17, SNHG5, SNORA21, SNORD114-3, SNORD8, SNRNP48, SNTB2, SOCS3, SOCS4, SOD2, SOHLH2, SOWAHC, SPANXC, SPANXD, SPATS2, SPCS3, SPMIP10, SPRED2, SPRY2, SPRY4, SPRY4-IT1, SQSTM1, SRD5A3, SRP19, SRRM1, SRRM4, SRXN1, SSH1, SSH2, SSR3, SST, SSTR2, ST20, ST6GALNAC5, STAG3L1, STAM2, STC1, STC2, STK17A, STK38, STK40, STX2, STX3, STXBP5-AS1, SULT1C4, SYF2, SYN1, SYNE1, SYNM, TAC1, TACC1, TAF13, TAF1D, TAF6L, TAF9, TAF9B, TARS1 (PMID 28001369)
- TASOR2, FYRD1, TCEAL7, TCEAL9, TCF25, TCF7L1, TCIM, TCOF1, TCP11L1, TEAD2, TENT5C, TFAP2B, TFE3, TFPI2, TGFB2, TGS1, THBS2, THSD7A, THUMPD3-AS1, TIMP1, TIMP3, TIPARP, TJP2, TLCD2, TLCD4, TLL2, TLN1, TM4SF1, TMC6, TMED5, TMED7-TICAM2, TMEFF2, TMEM106A, TMEM167A, TMEM174, TMEM268, TMEM31, TMEM33, TMEM39A, TMEM50A, TMF1, TMX3, TNFAIP2, TNFAIP6, TNFRSF10A, TNFRSF10D, TNFRSF12A, TNFSF11, TNFSF13B, TNFSF9, TNIK, TNNC2, TOB2, TOR1AIP2, TP53BP1, TPD52L1, TPI1, TPM1, TRA2B, TRAF4, TRAPPC10, TRG-AS1, TRIB3, TRIM11, TRIM43B, TRIM56, TRIM69, TRIM72, TRIP6, TRMT6, TRNAU1AP, TRPM7, TRPS1, TSGA10, TSHZ1, TTC39C, TTC5, TUFT1, TUT7, TWIST1, TXN, TXNL4B, TXNRD2, UBALD2, UBAP2L, UBASH3B, UBE2B, UBE2I, UBE2K, UCK2, UCP1, UGCG, ULBP2, UPP1, UQCRC2, USP18, USP25, USP28, USP36, USP6, VEGFD, VGF, VHRT, VIM, VLDLR, VMP1, WARS1, WDR12, WDR86, WIPI1, XPO4, XPOT, YAP1, YKT6, ZC3H12A, ZC3H7B, ZDHHC20, ZFP36, ZFP36L1, ZFP36L2, ZFP42, ZFYVE28, ZMYND8, ZNF165, ZNF214, ZNF277, ZNF280A, ZNF321P, ZNF557, ZNF569, ZNF697, ZNF749, ZNF780B, ZNF846, ZNF93 (PMID 28001369)
- ACTC1, ACTN1, ADAMTS19, ADGRV1, AGAP1, AGO2, ALCAM, ALKAL2, AMOTL2, ANKRD10, ANKRD11, ANKRD28, ANP32E, ANTXR1, ANXA1, ANXA3, AP3D1, APBB2, ARID3A, ARL8B, ASNS, ASS1, ASXL1, AUTS2, BACH2, BAG2, BAG3, BAX, BBS9, BICD1, BRD4, BRINP1, BTG3, CA10, CADM2, CADPS, CALD1, CAMK2D, CBL, CBR4, CBS, CCDC169, CCDC71L, CCN2, CCND1, CD24, CD9, CDC42EP3, CDH1, CDH6, CDH8, CDK5R1, CEBPB, CELF4, CEP85L, CHD4, CHD9, CIRBP, CITED2, CLIC6, CLIP1, CNKSR2, CNOT3, COBL, COL12A1, COL1A1, COL1A2, COL9A3, COTL1, MT-CO1, CPD, CPEB2, CSNK1D, CSNK1G2, CTNNB1, CTSC, CXXC5, CYP1B1, CYP26A1, CYYR1, DAZAP1, DCAF7, DCLK1, DDAH1, DIDO1, DKK1, DLAT, DLEU2, DLX5, DOCK8, DPYSL4, DTNA, DUSP1, EBF1, EGLN3, EGR1, EGR3, EIF4G1, EIF5, ELK3, EML1, EPCAM, EPHA2, ERVMER61-1, ESCO1, ETNK1, FAM13B, FAS, FBLN1, FGF9, FGFBP3, FGFR3, FN1, FRY, FST, FTH1, FTL, FZD7, GAB2, GABRB3, GAD1, GADD45A, GALNT16, GATAD2A, GCLM, GCNA, GLI2, GNAL, GNB1, GNG4, GOSR2, GPC4, GPCPD1, GREM1, GRTP1, GSE1, GTSE1, H2AC15, HACD1, HENMT1, HIC2, HMGA2, HNRNPA2B1, HSPA4, HSPH1, HTATIP2, HTATSF1, HYMAI, IDS, IER3 (PMID 23179753)
- IGF1R, ILF3, IMPA2, INHBA, INPP5D, IRF2BP2, IRS1, IRX1, IRX2, IVNS1ABP, JAKMIP2, JPH1, KCNC1, KHSRP, KIAA0408, KIF1A, KLF12, KMT2A, KMT5B, LAMP2, LGI1, LHFPL6, LIFR, LINC00342, LINC01963, LITAF, LMNB2, LPP, LRP8, LRRN3, LSM14B, MAB21L2, MACF1, MAFB, MAFF, MAFG, MAGI1, MAP1B, MAP2, MAP4K4, MARVELD2, MBNL1, MCC, ME1, MED17, MEGF10, MEX3D, MFHAS1, MGAT4B, MICALL1, MICB, MIDN, MIR17HG, MKI67, MN1, MSI2, MSX2, MTCL1, MTCL3, MTHFD1L, MTHFD2, MTUS1, MYB, MYC, MYCN, MYT1L, NACC2, NASP, NAV1, NAV2, NBN, NCOR2, NEAT1, NEDD9, NEFL, NFE2L2, NHLH2, NLN, NPAS3, NPTX2, NQO1, NR2C2, NR2F2, NRP2, NUP58, NXPE3, OSBPL8, PAFAH1B3, PALLD, PAPPA, PAWR, PAX6, PCBP1, PCDH19, PCDH7, PCDH9, PCLO, PDE1A, PDE7A, PDZRN3, PGD, PGM2L1, PHF21B, PHLDA1, PHLDA2, PIM1, PIR, PKDCC, PKP2, PKP4, PLAA, PLAGL1, PLEKHG1, PLK2, PLOD2, PLPPR1, PMAIP1, POLR3G, PPM1H, PPP2R5C, PPP3R1, PRPF38B, PSMC3IP, PSME4, PTMS, PTPRA, PTPRO, RAB11FIP1, RAB11FIP3, RAB13, RAB31, RAD23A, RAD54B, RALGAPA2, RALYL, RANBP9, RASAL2, RASEF, RBM33, RBM4, RBPMS, RBPMS2, REV3L, RFX4, RHOB, RHOBTB3, RHOQ, RIMS3, RMST, RNF44 (PMID 23179753)
- RPAIN, RRBP1, RSPO2, RTKN2, RUFY2, RUNX1T1, S100A10, SALL1, SAMD4A, SART3, SBF2, SBK1, SCAF4, SCD5, SDK2, SEC24D, SELENOO, SEMA6A, SESN2, SF3A1, SGCB, SHANK2, SHC1, SLAIN2, SLC1A2, SLC1A4, SLC20A1, SLC2A3, SLC7A1, SLC7A11, SLC7A5, SLF2, SMARCA4, SMC3, SMCR8, SOBP, SORBS2, SOX21-AS1, SOX2-OT, SOX8, SP5, SPARCL1, SPP1, SREK1, SRGAP1, SRSF4, SRSF7, SSR1, ST8SIA4, STK4, STMN2, STXBP1, SULF2, SUV39H2, SV2C, SYNCRIP, SYNJ2, SYT11, TACSTD2, TAF15, TAGLN, TANC2, TFAP2A, TFPI, TGFBR1, THBS1, TIMP2, TKT, TLE4, TMEM158, TMEM200C, TMEM255A, TNC, TNFRSF10B, TNFRSF1A, TNFRSF21, TNPO1, TNRC18, TNRC6C, TPM4, TRA2A, TRIM13, TRIM22, TRIM8, TRIO, TRPM3, TTC7B, TUBB2A, TUBB6, TUBG1, TXNRD1, UBE2H, UBQLN1, UCHL1, UCHL5, UGT8, UNKL, VEGFA, VGLL3, WASF2, WASL, WDR1, WNK1, WWC3, WWTR1, XBP1, YARS1, YBX3, ZBTB1, ZBTB20, ZFAND5, ZFR, ZHX2, ZIC3, ZMAT3, ZMIZ1, ZNF195, ZNF423, ZNF670, ZNRF3 (PMID 23179753)
- ACTA2, ACTB, AGFG1, AKAP13, APCDD1, ARID1A, ATF3, BMP2, BUB1, CANX, CARM1, CCND2, CD164, CDKN1A, CGN, CHAF1A, CLDN6, COL5A1, CRIM1, DDX17, DHX9, DLX6, DRAXIN, DUBR, DYNC1H1, ENC1, ETS1, EZR, FADS1, FAM120A, G3BP2, GDF15, GSPT1, H1-4, HAPLN1, HAPSTR1, HEATR1, HERC5, HS6ST2, ID1, INSM1, IQGAP1, IRX3, KDM6A, KMT2D, L1CAM, LARP1, LYN, MATR3, MEX3B, NAB1, NHSL1, NME8, NT5DC2, NUDT4, PAPOLA, PBRM1, PCDH8, PDLIM1, PEG10, PHACTR2, PICALM, PODXL, POLR2J4, POU3F1, PRCC, PRRC2C, PTPN11, RAB3B, RBAK, RFX7, SALL3, SEPTIN11, SESN3, SETD2, SF3B1, SHMT2, SLC38A1, SLC39A8, SMAD9, SMG1, SNAI2, SPRED1, STK26, STON2, STX16, STYX, SUPT16H, TACC3, TAFA5, TEK, TES, TET3, TFAP2C, TMED2, TNKS2, TPR, TRIM59, TRIOBP, TTC3, UNC5B, WEE1, YBEY (PMID 26272509)
- ARHGAP11B, ATP2B2, ATP5ME, MT-ATP8, BBOX1, C11orf98, CAPS, CARTPT, CCK, CCNO, CDC20B, COX16, DHX8, DLK1, DLX1, ECRG4, EDNRB, EMX2, FAM107A, FSTL5, GAL, GALNT5, GPM6A, H4C3, HECW1, HYOU1, ID3, IFIT2, IGF1, IGFBP7, IQCH-AS1, ISL1, KCNJ13, KCTD8, KLHDC8A, LAMA4, LHX1, LINGO1, MEG3, MISFA, MRPS24, MYH3, MYL1, MYL11, MT-ND3, MT-ND4L, NDUFA3, NDUFB1, NEUROD6, NEUROG1, NME2, NRN1, NSUN5, NUDCD3, PAM16, PLS3, PMCH, PRDM16-DT, PTN, RASL11B, RELN, RNASEK, RPL17, RPL37A, RPL38, RPP21, RSPO3, SNHG25, SNHG9, SNTG1, SPMIP6, TNNC1, TNNI1, TOMM5, TPM2, TTR, TXNDC16, UBE2V1, UNC5A, WLS, XIST, ZFYVE16, ZSCAN16-AS1 (PMID 34089799)
- ASPN, ATPSCKMT, BSCL2, CACNA1G, CRYBA2, E2F7, EFNA5, FTX, H2BC12L, MTPAP, PSMA3-AS1, SLC35E2A, SMARCE1, TMEM131L, ZFP69B, ZNF608 (PMID 27188386)
- AOX1, CCL5, CYBA, EPHX2, GPX1, GSTZ1, MGST3, PRDX3, PRDX4, SCARA3, SELENOS, SFTPD (PMID 29581082)
- EOMES, GCM1, IFITM1, MIR141, MIR196B, MIR302B, MIR367, MIR372, NR5A2, NR6A1, TFCP2L1 (PMID 23903816)
- FRG2C, GADD45G, GOLGA6A, HSD17B7, MIAT, NEXN-AS1, OSM, RFPL4A, TNF (PMID 31878059)
- DNMT3B, FOXA2, IL6ST, MYO3B, PDGFRA, SOX2 (PMID 34328791)
- HOXB4, NANOG, NODAL, OLIG1, OLIG2, POU5F1 (PMID 22555245)
- DNAJB1, HSPA1B, HSPA6 (PMID 24356939)
- FIBIN, SLC30A1, SLC30A2 (PMID 32870474)
- CXCL8, IL6 (PMID 27917510)
- ELOVL3, GCLC (PMID 24118919)
- GFAP, HMOX1 (PMID 27729293)
- FOXG1 (PMID 33831500)
- TARDBP (PMID 30371865)

Methylmercuric chloride results in increased expression of protein:
- CCND1, GATA4, HMOX1, IL6ST, MAP1LC3B, NANOG, POU5F1, PRDM1, SOX2 (PMID 34328791)
- DNMT1, DNMT3A, DNMT3B, HDAC3, HDAC6 (PMID 33454822)
- GPX1, GSS, NFE2L2 (PMID 27180086)
- CD86 (PMID 20417223)
- PTGS2 (PMID 28958600)
- SQSTM1 (PMID 27667695)

Methylmercuric chloride affects the expression of mRNA:
- CCL2, MEG3, NTS, RGS16 (PMID 34089799)
- CCND1 (PMID 33831500)
- CHKB (PMID 24118919)
- PDK4 (PMID 32870474)

Methylmercuric chloride results in decreased expression of protein:
- DLG4, SYP (PMID 39187442)
- IL2 (PMID 15183152)
- SOD1 (PMID 29581082)
- TXNRD1 (PMID 24816296)

Methylmercuric chloride results in decreased activity of protein:
- CASP3 (PMID 26272509)
- PTPN1 (PMID 28958600)
- SLC25A20 (PMID 25849418)
- TXNRD1 (PMID 24816296)

Methylmercuric chloride results in increased secretion of protein:
- CXCL8, IL6 (PMID 27917510)
- OSM (PMID 31878059)

Methylmercuric chloride results in increased cleavage of protein:
- CASP3 (PMID 34328791)
- PARP1 (PMID 11068922)

Methylmercuric chloride results in increased phosphorylation of protein:
- EGFR (PMID 28958600)

Methylmercuric chloride results in increased expression of protein modified form:
- MAP1LC3B (PMID 27667695)

Methylmercuric chloride affects the localization of protein:
- NFE2L2 (PMID 24816296)

Methylmercuric chloride results in increased activity of protein:
- TARDBP (PMID 30371865)

Interactions in context:
- ABCG2 protein results in decreased susceptibility to methylmercuric chloride (PMID 24118919)
- [NOG protein co-treated with methylmercuric chloride co-treated with dorsomorphin co-treated with 4-(5-benzo(1,3)dioxol-5-yl-4-pyridin-2-yl-1H-imidazol-2-yl)benzamide] results in increased expression of ACTA2 mRNA (PMID 27188386)
- [NOG protein co-treated with methylmercuric chloride co-treated with dorsomorphin co-treated with 4-(5-benzo(1,3)dioxol-5-yl-4-pyridin-2-yl-1H-imidazol-2-yl)benzamide] results in increased expression of ACTC1 mRNA (PMID 27188386)
- [NOG protein co-treated with methylmercuric chloride co-treated with dorsomorphin co-treated with 4-(5-benzo(1,3)dioxol-5-yl-4-pyridin-2-yl-1H-imidazol-2-yl)benzamide] results in increased expression of ACTN1 mRNA (PMID 27188386)
- [NOG protein co-treated with methylmercuric chloride co-treated with dorsomorphin co-treated with 4-(5-benzo(1,3)dioxol-5-yl-4-pyridin-2-yl-1H-imidazol-2-yl)benzamide] results in increased expression of ADAMTS19 mRNA (PMID 27188386)
- [NOG protein co-treated with methylmercuric chloride co-treated with dorsomorphin co-treated with 4-(5-benzo(1,3)dioxol-5-yl-4-pyridin-2-yl-1H-imidazol-2-yl)benzamide] results in decreased expression of ADGRV1 mRNA (PMID 27188386)
- [NOG protein co-treated with methylmercuric chloride co-treated with dorsomorphin co-treated with 4-(5-benzo(1,3)dioxol-5-yl-4-pyridin-2-yl-1H-imidazol-2-yl)benzamide] results in increased expression of AGAP1 mRNA (PMID 27188386)
- [NOG protein co-treated with methylmercuric chloride co-treated with dorsomorphin co-treated with 4-(5-benzo(1,3)dioxol-5-yl-4-pyridin-2-yl-1H-imidazol-2-yl)benzamide] results in decreased expression of AGBL1 mRNA (PMID 27188386)
- [NOG protein co-treated with methylmercuric chloride co-treated with dorsomorphin co-treated with 4-(5-benzo(1,3)dioxol-5-yl-4-pyridin-2-yl-1H-imidazol-2-yl)benzamide] results in increased expression of AGO2 mRNA (PMID 27188386)
- [NOG protein co-treated with methylmercuric chloride co-treated with dorsomorphin co-treated with 4-(5-benzo(1,3)dioxol-5-yl-4-pyridin-2-yl-1H-imidazol-2-yl)benzamide] results in decreased expression of AKT3 mRNA (PMID 27188386)
- methylmercuric chloride binds to and affects the folding of ALB protein (PMID 17489621)
- [NOG protein co-treated with methylmercuric chloride co-treated with dorsomorphin co-treated with 4-(5-benzo(1,3)dioxol-5-yl-4-pyridin-2-yl-1H-imidazol-2-yl)benzamide] results in increased expression of ANKRD11 mRNA (PMID 27188386)
- [NOG protein co-treated with methylmercuric chloride co-treated with dorsomorphin co-treated with 4-(5-benzo(1,3)dioxol-5-yl-4-pyridin-2-yl-1H-imidazol-2-yl)benzamide] results in increased expression of ANP32E mRNA (PMID 27188386)
- [NOG protein co-treated with methylmercuric chloride co-treated with dorsomorphin co-treated with 4-(5-benzo(1,3)dioxol-5-yl-4-pyridin-2-yl-1H-imidazol-2-yl)benzamide] results in increased expression of ANTXR1 mRNA (PMID 27188386)
- [NOG protein co-treated with methylmercuric chloride co-treated with dorsomorphin co-treated with 4-(5-benzo(1,3)dioxol-5-yl-4-pyridin-2-yl-1H-imidazol-2-yl)benzamide] results in increased expression of AP3D1 mRNA (PMID 27188386)
- [NOG protein co-treated with methylmercuric chloride co-treated with dorsomorphin co-treated with 4-(5-benzo(1,3)dioxol-5-yl-4-pyridin-2-yl-1H-imidazol-2-yl)benzamide] results in increased expression of APBB2 mRNA (PMID 27188386)
- [NOG protein co-treated with methylmercuric chloride co-treated with dorsomorphin co-treated with 4-(5-benzo(1,3)dioxol-5-yl-4-pyridin-2-yl-1H-imidazol-2-yl)benzamide] results in increased expression of ARID1A mRNA (PMID 27188386)
- [NOG protein co-treated with methylmercuric chloride co-treated with dorsomorphin co-treated with 4-(5-benzo(1,3)dioxol-5-yl-4-pyridin-2-yl-1H-imidazol-2-yl)benzamide] results in increased expression of ARL8B mRNA (PMID 27188386)
- [NOG protein co-treated with methylmercuric chloride co-treated with dorsomorphin co-treated with 4-(5-benzo(1,3)dioxol-5-yl-4-pyridin-2-yl-1H-imidazol-2-yl)benzamide] results in increased expression of ASNS mRNA (PMID 27188386)
- [NOG protein co-treated with methylmercuric chloride co-treated with dorsomorphin co-treated with 4-(5-benzo(1,3)dioxol-5-yl-4-pyridin-2-yl-1H-imidazol-2-yl)benzamide] results in increased expression of ASS1 mRNA (PMID 27188386)
- [NOG protein co-treated with methylmercuric chloride co-treated with dorsomorphin co-treated with 4-(5-benzo(1,3)dioxol-5-yl-4-pyridin-2-yl-1H-imidazol-2-yl)benzamide] results in increased expression of ASXL1 mRNA (PMID 27188386)
- [NOG protein co-treated with methylmercuric chloride co-treated with dorsomorphin co-treated with 4-(5-benzo(1,3)dioxol-5-yl-4-pyridin-2-yl-1H-imidazol-2-yl)benzamide] results in decreased expression of ATF7IP mRNA (PMID 27188386)
- [NOG protein co-treated with methylmercuric chloride co-treated with dorsomorphin co-treated with 4-(5-benzo(1,3)dioxol-5-yl-4-pyridin-2-yl-1H-imidazol-2-yl)benzamide] results in increased expression of BAG2 mRNA (PMID 27188386)
- [NOG protein co-treated with methylmercuric chloride co-treated with dorsomorphin co-treated with 4-(5-benzo(1,3)dioxol-5-yl-4-pyridin-2-yl-1H-imidazol-2-yl)benzamide] results in increased expression of BAG3 mRNA (PMID 27188386)
- [NOG protein co-treated with methylmercuric chloride co-treated with dorsomorphin co-treated with 4-(5-benzo(1,3)dioxol-5-yl-4-pyridin-2-yl-1H-imidazol-2-yl)benzamide] results in increased expression of BAX mRNA (PMID 27188386)
- [NOG protein co-treated with methylmercuric chloride co-treated with dorsomorphin co-treated with 4-(5-benzo(1,3)dioxol-5-yl-4-pyridin-2-yl-1H-imidazol-2-yl)benzamide] results in decreased expression of BCHE mRNA (PMID 27188386)
- [NOG protein co-treated with methylmercuric chloride co-treated with dorsomorphin co-treated with 4-(5-benzo(1,3)dioxol-5-yl-4-pyridin-2-yl-1H-imidazol-2-yl)benzamide] results in increased expression of BRD4 mRNA (PMID 27188386)
- [NOG protein co-treated with methylmercuric chloride co-treated with dorsomorphin co-treated with 4-(5-benzo(1,3)dioxol-5-yl-4-pyridin-2-yl-1H-imidazol-2-yl)benzamide] results in increased expression of CALD1 mRNA (PMID 27188386)
- [NOG protein co-treated with methylmercuric chloride co-treated with dorsomorphin co-treated with 4-(5-benzo(1,3)dioxol-5-yl-4-pyridin-2-yl-1H-imidazol-2-yl)benzamide] results in increased expression of CAMK2D mRNA (PMID 27188386)
- [NOG protein co-treated with methylmercuric chloride co-treated with dorsomorphin co-treated with 4-(5-benzo(1,3)dioxol-5-yl-4-pyridin-2-yl-1H-imidazol-2-yl)benzamide] results in increased expression of CARM1 mRNA (PMID 27188386)
- [NOG protein co-treated with methylmercuric chloride co-treated with dorsomorphin co-treated with 4-(5-benzo(1,3)dioxol-5-yl-4-pyridin-2-yl-1H-imidazol-2-yl)benzamide] results in increased expression of CBL mRNA (PMID 27188386)
- [NOG protein co-treated with methylmercuric chloride co-treated with dorsomorphin co-treated with 4-(5-benzo(1,3)dioxol-5-yl-4-pyridin-2-yl-1H-imidazol-2-yl)benzamide] results in increased expression of CBS mRNA (PMID 27188386)
- [NOG protein co-treated with methylmercuric chloride co-treated with dorsomorphin co-treated with 4-(5-benzo(1,3)dioxol-5-yl-4-pyridin-2-yl-1H-imidazol-2-yl)benzamide] results in increased expression of CCDC169 mRNA (PMID 27188386)
- [NOG protein co-treated with methylmercuric chloride co-treated with dorsomorphin co-treated with 4-(5-benzo(1,3)dioxol-5-yl-4-pyridin-2-yl-1H-imidazol-2-yl)benzamide] results in increased expression of CCND1 mRNA (PMID 27188386)
- [NOG protein co-treated with methylmercuric chloride co-treated with dorsomorphin co-treated with 4-(5-benzo(1,3)dioxol-5-yl-4-pyridin-2-yl-1H-imidazol-2-yl)benzamide] results in increased expression of CD164 mRNA (PMID 27188386)
- [NOG protein co-treated with methylmercuric chloride co-treated with dorsomorphin co-treated with 4-(5-benzo(1,3)dioxol-5-yl-4-pyridin-2-yl-1H-imidazol-2-yl)benzamide] results in increased expression of CD24 mRNA (PMID 27188386)
- [NOG protein co-treated with methylmercuric chloride co-treated with dorsomorphin co-treated with 4-(5-benzo(1,3)dioxol-5-yl-4-pyridin-2-yl-1H-imidazol-2-yl)benzamide] results in increased expression of CD9 mRNA (PMID 27188386)
- [NOG protein co-treated with methylmercuric chloride co-treated with dorsomorphin co-treated with 4-(5-benzo(1,3)dioxol-5-yl-4-pyridin-2-yl-1H-imidazol-2-yl)benzamide] results in increased expression of CDH1 mRNA (PMID 27188386)
- [NOG protein co-treated with methylmercuric chloride co-treated with dorsomorphin co-treated with 4-(5-benzo(1,3)dioxol-5-yl-4-pyridin-2-yl-1H-imidazol-2-yl)benzamide] results in increased expression of CDH6 mRNA (PMID 27188386)
- [NOG protein co-treated with methylmercuric chloride co-treated with dorsomorphin co-treated with 4-(5-benzo(1,3)dioxol-5-yl-4-pyridin-2-yl-1H-imidazol-2-yl)benzamide] results in increased expression of CDK5R1 mRNA (PMID 27188386)
- [NOG protein co-treated with methylmercuric chloride co-treated with dorsomorphin co-treated with 4-(5-benzo(1,3)dioxol-5-yl-4-pyridin-2-yl-1H-imidazol-2-yl)benzamide] results in increased expression of CDKN1A mRNA (PMID 27188386)
- [NOG protein co-treated with methylmercuric chloride co-treated with dorsomorphin co-treated with 4-(5-benzo(1,3)dioxol-5-yl-4-pyridin-2-yl-1H-imidazol-2-yl)benzamide] results in increased expression of CEBPB mRNA (PMID 27188386)
- [NOG protein co-treated with methylmercuric chloride co-treated with dorsomorphin co-treated with 4-(5-benzo(1,3)dioxol-5-yl-4-pyridin-2-yl-1H-imidazol-2-yl)benzamide] results in increased expression of CEP85L mRNA (PMID 27188386)
- [NOG protein co-treated with methylmercuric chloride co-treated with dorsomorphin co-treated with 4-(5-benzo(1,3)dioxol-5-yl-4-pyridin-2-yl-1H-imidazol-2-yl)benzamide] results in increased expression of CGN mRNA (PMID 27188386)
- [NOG protein co-treated with methylmercuric chloride co-treated with dorsomorphin co-treated with 4-(5-benzo(1,3)dioxol-5-yl-4-pyridin-2-yl-1H-imidazol-2-yl)benzamide] results in increased expression of CHAF1A mRNA (PMID 27188386)
- [NOG protein co-treated with methylmercuric chloride co-treated with dorsomorphin co-treated with 4-(5-benzo(1,3)dioxol-5-yl-4-pyridin-2-yl-1H-imidazol-2-yl)benzamide] results in increased expression of CHD4 mRNA (PMID 27188386)
- CHKA protein results in decreased susceptibility to methylmercuric chloride (PMID 24118919)
- [NOG protein co-treated with methylmercuric chloride co-treated with dorsomorphin co-treated with 4-(5-benzo(1,3)dioxol-5-yl-4-pyridin-2-yl-1H-imidazol-2-yl)benzamide] results in increased expression of CITED2 mRNA (PMID 27188386)
- [NOG protein co-treated with methylmercuric chloride co-treated with dorsomorphin co-treated with 4-(5-benzo(1,3)dioxol-5-yl-4-pyridin-2-yl-1H-imidazol-2-yl)benzamide] results in increased expression of CLDN6 mRNA (PMID 27188386)
- [NOG protein co-treated with methylmercuric chloride co-treated with dorsomorphin co-treated with 4-(5-benzo(1,3)dioxol-5-yl-4-pyridin-2-yl-1H-imidazol-2-yl)benzamide] results in increased expression of CLIC6 mRNA (PMID 27188386)
- [NOG protein co-treated with methylmercuric chloride co-treated with dorsomorphin co-treated with 4-(5-benzo(1,3)dioxol-5-yl-4-pyridin-2-yl-1H-imidazol-2-yl)benzamide] results in increased expression of CNOT3 mRNA (PMID 27188386)
- [NOG protein co-treated with methylmercuric chloride co-treated with dorsomorphin co-treated with 4-(5-benzo(1,3)dioxol-5-yl-4-pyridin-2-yl-1H-imidazol-2-yl)benzamide] results in decreased expression of CNTN3 mRNA (PMID 27188386)
- [NOG protein co-treated with methylmercuric chloride co-treated with dorsomorphin co-treated with 4-(5-benzo(1,3)dioxol-5-yl-4-pyridin-2-yl-1H-imidazol-2-yl)benzamide] results in decreased expression of CNTN4 mRNA (PMID 27188386)
- [NOG protein co-treated with methylmercuric chloride co-treated with dorsomorphin co-treated with 4-(5-benzo(1,3)dioxol-5-yl-4-pyridin-2-yl-1H-imidazol-2-yl)benzamide] results in increased expression of COBL mRNA (PMID 27188386)
- [NOG protein co-treated with methylmercuric chloride co-treated with dorsomorphin co-treated with 4-(5-benzo(1,3)dioxol-5-yl-4-pyridin-2-yl-1H-imidazol-2-yl)benzamide] results in increased expression of COL1A1 mRNA (PMID 27188386)
- [NOG protein co-treated with methylmercuric chloride co-treated with dorsomorphin co-treated with 4-(5-benzo(1,3)dioxol-5-yl-4-pyridin-2-yl-1H-imidazol-2-yl)benzamide] results in increased expression of COL1A2 mRNA (PMID 27188386)
- [NOG protein co-treated with methylmercuric chloride co-treated with dorsomorphin co-treated with 4-(5-benzo(1,3)dioxol-5-yl-4-pyridin-2-yl-1H-imidazol-2-yl)benzamide] results in increased expression of COL9A3 mRNA (PMID 27188386)
- [NOG protein co-treated with methylmercuric chloride co-treated with dorsomorphin co-treated with 4-(5-benzo(1,3)dioxol-5-yl-4-pyridin-2-yl-1H-imidazol-2-yl)benzamide] results in increased expression of COTL1 mRNA (PMID 27188386)
- [NOG protein co-treated with methylmercuric chloride co-treated with dorsomorphin co-treated with 4-(5-benzo(1,3)dioxol-5-yl-4-pyridin-2-yl-1H-imidazol-2-yl)benzamide] results in increased expression of CPEB2 mRNA (PMID 27188386)
- methylmercuric chloride affects the reaction [[Doxycycline co-treated with Bucladesine co-treated with GDNF protein] affects the phosphorylation of CREB1 protein] (PMID 36565944)
- methylmercuric chloride affects the reaction [[Doxycycline co-treated with Bucladesine co-treated with GDNF protein] affects the reaction [CREB1 protein binds to NR4A1 promoter]] (PMID 36565944)
- methylmercuric chloride affects the reaction [[Doxycycline co-treated with Bucladesine co-treated with GDNF protein] affects the reaction [CREBBP protein binds to NR4A1 promoter]] (PMID 36565944)
- [NOG protein co-treated with methylmercuric chloride co-treated with dorsomorphin co-treated with 4-(5-benzo(1,3)dioxol-5-yl-4-pyridin-2-yl-1H-imidazol-2-yl)benzamide] results in increased expression of CSNK1D mRNA (PMID 27188386)
- [NOG protein co-treated with methylmercuric chloride co-treated with dorsomorphin co-treated with 4-(5-benzo(1,3)dioxol-5-yl-4-pyridin-2-yl-1H-imidazol-2-yl)benzamide] results in increased expression of CSNK1G2 mRNA (PMID 27188386)
- [NOG protein co-treated with methylmercuric chloride co-treated with dorsomorphin co-treated with 4-(5-benzo(1,3)dioxol-5-yl-4-pyridin-2-yl-1H-imidazol-2-yl)benzamide] results in decreased expression of CSRNP3 mRNA (PMID 27188386)
- [NOG protein co-treated with methylmercuric chloride co-treated with dorsomorphin co-treated with 4-(5-benzo(1,3)dioxol-5-yl-4-pyridin-2-yl-1H-imidazol-2-yl)benzamide] results in increased expression of CTSC mRNA (PMID 27188386)
- Acetylcysteine inhibits the reaction [methylmercuric chloride results in increased expression of CXCL8 mRNA] (PMID 27917510)
- NFKB1 protein affects the reaction [methylmercuric chloride results in increased expression of CXCL8 mRNA] (PMID 27917510)
- RELA protein affects the reaction [methylmercuric chloride results in increased expression of CXCL8 mRNA] (PMID 27917510)
- [Tetrachlorodibenzodioxin co-treated with 3,4,5,3',4'-pentachlorobiphenyl co-treated with 2,4,5,2',4',5'-hexachlorobiphenyl co-treated with perfluorooctane sulfonic acid co-treated with hexabromocyclododecane co-treated with 2,2',4,4'-tetrabromodiphenyl ether co-treated with tributyltin co-treated with methylmercuric chloride] results in increased expression of CYP11B1 mRNA (PMID 25765474)
- [Tetrachlorodibenzodioxin co-treated with 3,4,5,3',4'-pentachlorobiphenyl co-treated with 2,4,5,2',4',5'-hexachlorobiphenyl co-treated with perfluorooctane sulfonic acid co-treated with hexabromocyclododecane co-treated with 2,2',4,4'-tetrabromodiphenyl ether co-treated with tributyltin co-treated with methylmercuric chloride] results in increased expression of CYP11B2 mRNA (PMID 25765474)
- [Tetrachlorodibenzodioxin co-treated with 3,4,5,3',4'-pentachlorobiphenyl co-treated with 2,4,5,2',4',5'-hexachlorobiphenyl co-treated with perfluorooctane sulfonic acid co-treated with hexabromocyclododecane co-treated with 2,2',4,4'-tetrabromodiphenyl ether co-treated with tributyltin co-treated with methylmercuric chloride] results in increased expression of CYP19A1 mRNA (PMID 25765474)
